Phenoxymethylpenicillin Action Pathway (SMP0125919, PW127491)

Organism: Clostridium perfringens (strain 13 / Type A)
Category: Metabolite Pathway / Drug Action

Proteins
Penicillin-binding protein 1A

Genes in the diagram
pbpA

Compounds and other labels in the diagram
D-Alanine; D-Aspartic acid; Penicillin; Penicillin V; Peptide

Summary
Phenoxymethylpenicillin (Penicillin V) is a penicillin antibiotic used to prevent and treat mild to moderately severe infections in the respiratory tract, skin, and soft tissues. It is indicated for the treatment of mild to moderately severe infections due to penicillin G¬-sensitive microorganisms, with the use of bacteriological studies (including sensitivity tests) and clinical response. Phenoxymethylpenicillin may be used for the treatment of: 1) mild to moderate infections of the upper respiratory tract, scarlet fever, and mild erysipelas caused by Streptococcus without bacteremia 2) mild to moderately severe infections of the respiratory tract caused by Pneumococcus 3) mild infections of the skin and soft tissues caused by penicillin G-sensitive Staphylococcus 4) mild to moderately severe infections of the oropharynx caused by Fusospirochetosis, including Vincent’s gingivitis and pharyngitis, usually respond to oral penicillin therapy. Phenoxymethylpenicillin inhibits the biosynthesis of cell wall mucopeptide by binding to specific penicillin-binding proteins (PBPs) located inside the bacterial cell wall, which are critical in the cell wall synthesis and maintenance, as well as cell division. This disrupts the third and last stage of bacterial cell wall synthesis. This subsequently leads to cell lysis.